SEED subsystem: Glycine and Serine Utilization

Glycin and Serine are nonessential amino acids. In plants and bacteria Serine can be directly converted into cysteine (Cysteine formation route). Glycine catabolism proceed mainly by interconversion with Serine and requires the participation of tetrahydrofolate (THF) C1-transfer system. The major route for serine catabolism is the serine dehydratase reaction, leading to pyruvate (Pyruvate route). Another way of serine utilization is reconversion of it to 3-phosphoglycerate (Glycerate route).

========Variant codes:==============

1.1 - Glycine_cleavage_system
1.2 - Pyruvate_route
1.3 - Glycerate_route
1.4 - Cysteine_formation

1.12 - Glycine_cleavage_system + Pyruvate_route
1.123 - Glycine_cleavage_system + Pyruvate_route + Glycerate_route
1.1234 - Glycine_cleavage_system + Pyruvate_route + Glycerate_route + Cysteine_formation

Literature:
L-serine catabolism via an oxygen-labile L-serine dehydratase is essential for colonization of the avian gut by Campylobacter jejuni. Velayudhan J Infection and immunity 2004 Jan, PMID 14688104